Organism: Aspergillus fumigatus (strain CBS 144.89 / FGSC A1163 / CEA10) (Neosartorya fumigata)

Member: DSC E3 ubiquitin ligase complex subunit A, gene dscA, UniProt B0XQY0, EC 2.3.2.27
  S-ubiquitinyl-[E2 ubiquitin-conjugating enzyme]-L-cysteine + [acceptor protein]-L-lysine = [E2 ubiquitin-conjugating enzyme]-L-cysteine + N(6)-ubiquitinyl-[acceptor protein]-L-lysine. PMID:23104569
  Location: Endoplasmic reticulum membrane; Multi-pass membrane protein
  Function: Catalytic component of the DSC E3 ubiquitin ligase complex which is required for the srbA transcriptional activator proteolytic cleavage to release the soluble transcription factor from the membrane in low oxygen or sterol conditions (PubMed:23104569). Required for growth during hypoxia and triazole drug susceptibility, as well as for virulence in a murine model of invasive pulmonary aspergillosis (IPA) (PubMed:23104569).
  Evidence for the pathway: curator inference (PMID:23104569)
Member: DSC E3 ubiquitin ligase complex subunit B, gene dscB, UniProt B0Y6Z7, EC 2.3.2.27
  S-ubiquitinyl-[E2 ubiquitin-conjugating enzyme]-L-cysteine + [acceptor protein]-L-lysine = [E2 ubiquitin-conjugating enzyme]-L-cysteine + N(6)-ubiquitinyl-[acceptor protein]-L-lysine.
  Location: Endoplasmic reticulum membrane; Multi-pass membrane protein
  Evidence for the pathway: curator inference (PMID:23104569)
Member: DSC E3 ubiquitin ligase complex subunit C, gene dscC, UniProt B0Y6Q5
  Location: Endoplasmic reticulum membrane; Multi-pass membrane protein
  Function: Component of the DSC E3 ubiquitin ligase complex which is required for the srbA transcriptional activator proteolytic cleavage to release the soluble transcription factor from the membrane in low oxygen or sterol conditions (PubMed:23104569). Required for growth during hypoxia and triazole drug susceptibility, as well as for virulence in a murine model of invasive pulmonary aspergillosis (IPA) (PubMed:23104569).
  Evidence for the pathway: curator inference (PMID:23104569)
Member: DSC E3 ubiquitin ligase complex subunit D, gene dscD, UniProt B0XYF7
  Location: Endoplasmic reticulum membrane; Multi-pass membrane protein
  Function: Component of the DSC E3 ubiquitin ligase complex which is required for the srbA transcriptional activator proteolytic cleavage to release the soluble transcription factor from the membrane in low oxygen or sterol conditions (PubMed:23104569). Required for growth during hypoxia and triazole drug susceptibility, as well as for virulence in a murine model of invasive pulmonary aspergillosis (IPA) (PubMed:23104569).
  Evidence for the pathway: curator inference (PMID:23104569)
Member: Probable E3 ubiquitin-protein ligase hulA, gene hulA, UniProt B0XQ72, EC 2.3.2.26
  S-ubiquitinyl-[E2 ubiquitin-conjugating enzyme]-L-cysteine + [acceptor protein]-L-lysine = [E2 ubiquitin-conjugating enzyme]-L-cysteine + N(6)-ubiquitinyl-[acceptor protein]-L-lysine.
  Location: Cytoplasm
Member: Probable E3 ubiquitin ligase complex SCF subunit sconB, gene sconB, UniProt B0XTS1
  Function: Component of the SCF(sconB) E3 ubiquitin ligase complex involved in the regulation of sulfur metabolite repression, probably by mediating the inactivation or degradation of the metR transcription factor.
Member: E3 ubiquitin ligase complex SCF subunit sconC, gene sconC, UniProt B0Y3B5
  Function: Essential component of the SCF (SKP1-CUL1-F-box protein) E3 ubiquitin ligase complexes, which mediate the ubiquitination and subsequent proteasomal degradation of target proteins. Controls sulfur metabolite repression, probably by mediating the inactivation or degradation of the metR transcription factor (By similarity).

Pathway: protein ubiquitination (protein modification) in Aspergillus fumigatus (strain CBS 144.89 / FGSC A1163 / CEA10) (Neosartorya fumigata).
